Organism: Cyanophora paradoxa

Sub-pathway: quinolinate from iminoaspartate
Step 1 of 1: Quinolinate synthase, gene nadA, UniProt P31179, EC 2.5.1.72
  iminosuccinate + dihydroxyacetone phosphate => quinolinate + phosphate + 2 H2O + H(+) [RHEA:25888]
  Cofactors: [4Fe-4S] cluster
  Location: Plastid, cyanelle
  Function: Catalyzes the condensation of iminoaspartate with dihydroxyacetone phosphate to form quinolinate.
  Evidence for the pathway: by sequence model

Pathway: NAD(+) biosynthesis (cofactor biosynthesis) in Cyanophora paradoxa.
